Organism: Rattus norvegicus
Source: CORUM
Purification: affinity chromatography technologies; coimmunoprecipitation; mass spectrometry studies of complexes
Reference: PMID 17038327

Subunits (2):
- Itch (itchy E3 ubiquitin protein ligase): Itch E3 ubiquitin ligase
- Usp9x (ubiquitin specific peptidase 9, X-linked): Ubiquitin specific peptidase 9, X chromosome (Predicted)

Complex: Itch-Usp9x complex
Interaction between Itch and FAM reverses Itch auto-ubiquitylation and protects the ligase from proteasomal degradation.
Functions: protein binding; protein deubiquitination
